Selenocysteinyl-tRNA(Sec) biosynthesis in Shewanella piezotolerans (strain WP3 / JCM 13877)

Class: Aminoacyl-tRNA biosynthesis

Sub-pathway: L-seryl-tRNA(Sec) from L-serine and tRNA(Sec)
Step 1 of 1: Serine--tRNA ligase, gene serS (swp_2587), UniProt B8CP82, EC 6.1.1.11
  tRNA(Ser) + L-serine + ATP = L-seryl-tRNA(Ser) + AMP + diphosphate + H(+) [RHEA:12292]
  tRNA(Sec) + L-serine + ATP = L-seryl-tRNA(Sec) + AMP + diphosphate + H(+) [RHEA:42580]
  Location: Cytoplasm
  Evidence for the pathway: by sequence model
